NUP214
Organism: Homo sapiens
Identifier: P35658
Protein name: Nuclear pore complex protein Nup214

Regulation collected from pathway and interaction resources:
MAPK3 (Mitogen-activated protein kinase 3) acts on NUP214 [PhosphoSite, iPTMnet; PMID 19767751]
Signalling regulators without a cited paper, each acts on NUP214: MAPK1 [PhosphoSite, iPTMnet]
Signalling regulators without a cited paper, each activates NUP214: RCC1 [Wang]
AR (Androgen receptor) induces transcription of NUP214 [DoRothEA-A, DoRothEA-reviews, HTRIdb, DoRothEA confidence A; PMID 17721441, 20610535]
Phosphorylation at Ser1710 by MAPK3 [PhosphoSite]; MAPK1 [PhosphoSite]
Phosphorylation at Ser1809 by MAPK3 [PhosphoSite]; MAPK1 [PhosphoSite]
Binding partners, no direction known: APC [SPIKE; PMID 20936779]; DDX19B [DIP, HINT, HPRD, IntAct, Lit-BM-17; PMID 19208808, 19219046, 10428971]; NUP107 [BioGRID, HPRD; PMID 9166401]; NUP205 [HINT, Wang; PMID 35679397]; NUP43 [HINT, Wang; PMID 35679397]; NUP62 [HINT, Wang; PMID 16730000, 33961781, 35271311, 35679397]; NUP85 [HINT, Wang; PMID 35679397]; NUP88 [HINT, HPRD, IntAct, Wang; PMID 33961781, 35271311, 35679397, 9488438, 30021884]; NXF2 [HINT, HPRD; PMID 11073998, 33961781]; ZFP36 [HPRD, Lit-BM-17; PMID 14766228]

Intercellular roles and location: intracellular, transmembrane
NetPath pathways: Transforming growth factor beta (TGF-beta) receptor
SignaLink pathways: TGF